LXA4 (cpd03755) in ModelSEED biochemistry

formula C20H31O5, charge -1, mass 351.0; SMILES CCCCC[C@H](O)/C=C/C=C\C=C\C=C\[C@@H](O)[C@@H](O)CCCC(=O)[O-]; InChIKey IXAQOQZEOGMIQS-SSQFXEBMSA-M

Synonyms: (5S,6R,15S)-trihydroxy-7,9,13-trans-11-cis-eicosatetraenoate; (5S,6R,7E,9E,11Z,13E,15S)-5,6,15-trihydroxy-7,9,11,13-eicosatetraenoate; (5S,6R,7E,9E,11Z,13E,15S)-5,6,15-trihydroxyeicosa-7,9,11,13-tetraenoate; (5S,6R,7E,9E,11Z,13E,15S)-5,6,15-trihydroxyicosa-7,9,11,13-tetraenoate; (7E,9E,11Z,13E)-(5S,6R,15S)-5,6,15-Trihydroxyicosa-7,9,11,13- tetraenoic acid; (7E,9E,11Z,13E)-(5S,6R,15S)-5,6,15-Trihydroxyicosa-7,9,11,13-tetraenoic acid; 5S,6R,15S-Trihydroxy-7E,9E,11Z,13E-eicosatetraenoic acid; Lipoxin A4

KEGG C06314; MetaCyc CPD66-51; ChEBI 67026

Formed in:
- H2O + 5,6-Epoxytetraene <=> LXA4 (rxn04838, EC 3.3.2.-)
- O2 + 15(S)-HETE => LXA4 (rxn44262)
- O2 + LTA4 + Donor-H2 <=> LXA4 + Acceptor (rxn44411)
- 2 H2O + O2 + 2 LTA4 => 2 LXA4 (rxn52651)
- (5S,7E,9E,11Z,13E,15S)-15-hydroperoxy-5-hydroxyicosa-7,9,11,13-tetraenoate => LXA4 (rxn58976)
- H2O + (7E,9E,11Z,13E,15S)-(5S,6S)-5,6-epoxyicosa-15-hydroxy-7,9,11,13-tetraenoate <=> LXA4 (rxn60675)
Consumed in:
- NAD + LXA4 <=> NADH + H+ + 15-oxo-(5S,6R)-dihydroxy-(7E,9E,11Z,13E)-eicosatetraenoate (rxn51407)
- O2 + LXA4 + reduced [NADPH--hemoprotein reductase] <=> H2O + H+ + 20-hydroxy-lipoxin A4 + oxidized [NADPH--hemoprotein reductase] (rxn52665)